Caption: The mechanism of the regulation of NHE3 activity by the EGFR/ERK signaling pathway in intestinal epidermal cells after TGEV infection.
Paper: EGFR as a Negative Regulatory Protein Adjusts the Activity and Mobility of NHE3 in the Cell Membrane of IPEC-J2 Cells With TGEV Infection. Zhou Yang, et al. Front Microbiol. 2018;9:2734. PMC6243134, F10
Pathway figure: The mechanism of the regulation of NHE3 activity by the EGFR/ERK signaling pathway in intestinal epidermal cells after TGEV infection
